Type: protein family
Organism: Homo sapiens

Curated causal relations that act on it:
1. Cell-Cell_contact (stimulus) up-regulates [this protein family] (indirect).
  Evidence (PMID 22683405; Homo sapiens; inferred from 70% of family members): In response to growth inhibitory signal (e.g. cell–cell contact), MST1/2 in active form phosphorylates LATS1/2 that sequentially phosphorylates YAP at Ser-127.
2. WWC1 (Protein KIBRA) up-regulates the activity of [this protein family] (indirect).
  Evidence (PMID 20159598; Homo sapiens, HEK-293 cell; Hippo pathway): These results shed light on the mechanism of Ex and Mer function and implicate Kibra as a potential tumor suppressor with relevance to neurofibromatosis.
3. okadaic acid (chemical) up-regulates [this protein family] (indirect).
  Evidence (PMID 23493077; Homo sapiens; inferred from 70% of family members): Okadaic acid has been frequently used to enhance the phosphorylation of mst1 and mst2 and to trigger the activation of the hippo pathway.
4. NF2 (Merlin) up-regulates the activity of [this protein family] by binding.
  Evidence (PMID 27402866; Mus musculus, cardiomyocyte cell line; Hippo pathway): NF2 is activated by oxidative stress in cardiomyocytes and mouse myocardium and facilitates apoptosis. NF2 promotes I/R injury through activation of Mst1 and inhibition of Yap, thereby regulating Hippo signaling in the adult heart.
5. RASSF1 (Ras association domain-containing protein 1) up-regulates [this protein family] by binding.
  Evidence (PMID 21808241; Homo sapiens; Mst1/2 are pro-apoptotic kinases that are activated by caspase cleavage): Mst1/2 is also activated by binding to Ras association domain family (RASSF) proteins, possibly owing to alteration of Mst1/2 subcellular localization.
6. SAV1 (Protein salvador homolog 1) up-regulates the activity of [this protein family] by binding.
  Evidence (PMID 19212654; Homo sapiens, HEK-293 cell): The human WW45 protein enhances MST1-mediated apoptosis in vivo In this model, hWW45 binds both MST1 and LATS through its coiled-coil domains and WW domains, respectively, and facilitates the phosphorylation of LATS by MST1. This model could explain the enhanced apoptotic efficacy of MST1 with the over-expression of hWW45 and the attenuated MST1-induced apoptosis with the down-regulation of endogenous hWW45.
  Evidence (PMID 21084559; Homo sapiens): Mst is activated by binding of salvador (sav1, sav in drosophila), which is, in turn, also phosphorylated by mst.
7. ABL1 (Tyrosine-protein kinase ABL1) up-regulates [this protein family] by phosphorylation.
  Evidence (PMID 22590567; Homo sapiens, neuron; inferred from 70% of family members): We demonstrate that c-abl kinase phosphorylates mst2 at an evolutionarily conserved site, y81, within the kinase domain. We further show that the phosphorylation of mst2 by c-abl leads to the disruption of the interaction with raf-1 proteins and the enhancement of homodimerization of mst2 proteins. It thereby enhances the mst2 activation and induces neuronal cell death.
8. TAOK (protein family: TAOK1, TAOK3, TAOK2) up-regulates the activity of [this protein family] by phosphorylation.
  Evidence (PMID 23431053; Homo sapiens): The thousand-and-one (TAO) amino acids kinase or TAOK1 – 3 has been shown to directly phosphorylate and activate Hpo or MST1/2.
9. TAOK1 (Serine/threonine-protein kinase TAO1) up-regulates [this protein family] by phosphorylation.
  Evidence (PMID 23431053; Homo sapiens; inferred from 70% of family members): In addition, the thousand-and-one (tao) amino acids kinase or taok13 has been shown to directly phosphorylate and activate hpo or mst1/2.
10. TAOK2 (Serine/threonine-protein kinase TAO2) up-regulates [this protein family] by phosphorylation.
  Evidence (PMID 23431053; Homo sapiens; inferred from 70% of family members): In addition, the thousand-and-one (tao) amino acids kinase or taok13 has been shown to directly phosphorylate and activate hpo or mst1/2.
11. TAOK3 (Serine/threonine-protein kinase TAO3) up-regulates [this protein family] by phosphorylation.
  Evidence (PMID 23431053; Homo sapiens; inferred from 70% of family members): In addition, the thousand-and-one (tao) amino acids kinase or taok1 3 has been shown to directly phosphorylate and activate hpo or mst1/2
12. RAF1 (RAF proto-oncogene serine/threonine-protein kinase) down-regulates [this protein family] by binding.
  Evidence (PMID 15618521; Homo sapiens; inferred from 70% of family members): Raf-1 prevents dimerization and phosphorylation of the activation loop of mst2 independently of its protein kinase activity.Raf-1 counteracts apoptosis by suppressing the activation of mammalian sterile 20-like kinase (mst2)
13. PPP2CA (Serine/threonine-protein phosphatase 2A catalytic subunit alpha isoform) down-regulates [this protein family] by dephosphorylation.
  Evidence (PMID 23431053; Homo sapiens; inferred from 70% of family members): Rassf1a apparently protects mst1/2 against inactivation by pp2a, the phosphatases that dephosphorylate the stimulatory thr-183 and thr-180 of mst1 andmst2, respectively.
14. AKT (protein family: AKT1, AKT2, AKT3) down-regulates [this protein family] by phosphorylation.
  Evidence (PMID 20086174; Homo sapiens; inferred from 70% of family members): We determined that mst2 phosphorylation by akt limits mst2 activity in two ways: first, by blocking its binding to rassf1a and by promoting its association into the raf-1 inhibitory complex, and second, by preventing homodimerization of mst2, which is needed for its activation. we identified t117 and t384 as akt phosphorylation sites in mst2.
15. AKT1 (RAC-alpha serine/threonine-protein kinase) down-regulates [this protein family] by phosphorylation.
  Evidence (PMID 20086174; Homo sapiens; inferred from 70% of family members): We determined that mst2 phosphorylation by akt limits mst2 activity in two ways: first, by blocking its binding to rassf1a and by promoting its association into the raf-1 inhibitory complex, and second, by preventing homodimerization of mst2, which is needed for its activation. we identified t117 and t384 as akt phosphorylation sites in mst2.
16. AKT2 (RAC-beta serine/threonine-protein kinase) down-regulates [this protein family] by phosphorylation.
  Evidence (PMID 20231902; Homo sapiens, breast cancer cell; inferred from 70% of family members): Akt phosphorylates mst2 at thr117 in vitro and in vivo, which leads to mst2 cleavage and kinase activity as well as nuclear translocation.
17. AKT3 (RAC-gamma serine/threonine-protein kinase) down-regulates [this protein family] by phosphorylation.
  Evidence (PMID 20231902; Homo sapiens, breast cancer cell; inferred from 70% of family members): Akt phosphorylates mst2 at thr117 in vitro and in vivo, which leads to mst2 cleavage and kinase activity as well as nuclear translocation.

Regulated entity: STK3/4
Identifier: SIGNOR-PF41
Members: STK4, STK3